# 6-phosphogluconolactonase
KEGG ortholog K01057
Symbol: PGLS, pgl, devB
EC: 3.1.1.31

[Reactions catalysed]
D-Glucono-1,5-lactone 6-phosphate + H2O <=> 6-Phospho-D-gluconate (R02035)

[Pathways]
Pentose phosphate pathway (map00030)
Metabolic pathways (map01100)
Biosynthesis of secondary metabolites (map01110)
Microbial metabolism in diverse environments (map01120)
Carbon metabolism (map01200)

[Modules]
Pentose phosphate pathway (Pentose phosphate cycle) (M00004)
Pentose phosphate pathway, oxidative phase, glucose-6P => ribulose-5P (M00006)
Entner-Doudoroff pathway, glucose-6P => glyceraldehyde-3P + pyruvate (M00008)

[Functional classification]
Enzymes > 3. Hydrolases > 3.1  Acting on ester bonds > 3.1.1  Carboxylic-ester hydrolases > 3.1.1.31  6-phosphogluconolactonase

[Genes in model organisms]
Homo sapiens (human): PGLS
Mus musculus (house mouse): Pgls
Drosophila melanogaster (fruit fly): Pgls
Caenorhabditis elegans (nematode): Y57G11C.3
Saccharomyces cerevisiae (budding yeast): SOL2, SOL4, SOL3, SOL1
Arabidopsis thaliana (thale cress): PGL1, PGL2, EMB2024, PGL4, PGL5
Rattus norvegicus (rat): Pgls
Danio rerio (zebrafish): pgls
Schizosaccharomyces pombe (fission yeast): pgl1
Oryza sativa japonica (Japanese rice): 4333117, 4343843, OsJ_28176, 4347654
Mycobacterium tuberculosis H37Rv: devB
Pseudomonas aeruginosa PAO1: pgl
Synechocystis sp. PCC 6803: devB

[Cross-references]
COG: COG0363
GO: 0017057

[References]
Collard F et al. Identification of the cDNA encoding human 6-phosphogluconolactonase, the enzyme catalyzing the second step of the pentose phosphate pathway(1). FEBS Lett 459:223-6 (1999) doi:10.1016/S0014-5793(99)01247-8
Hager PW et al. The Pseudomonas aeruginosa devB/SOL homolog, pgl, is a member of the hex regulon and encodes 6-phosphogluconolactonase. J Bacteriol 182:3934-41 (2000) doi:10.1128/JB.182.14.3934-3941.2000
